MNXR118021: oligosaccharide transferase to O-glycosylate proteins

Reaction: di-trans,octa-cis-undecaprenyl diphosphate (MNXM1364683) + H(+) (MNXM1) + a 3-O-[alpha-D-glucosyl-(1->3)-N,N'-diacetyl-beta-D-bacillosaminyl]-(Ser)-[protein] (MNXM97680) = a [protein]-L-serine (MNXM728742) + alpha-D-glucosyl-(1->3)-N,N'-diacetyl-alpha-D-bacillosaminyl-diphospho-di-trans,octa-cis-undecaprenol (MNXM97559)
Mass and charge balanced.
Compounds:
- di-trans,octa-cis-undecaprenyl diphosphate (MNXM1364683; chebi:58405), C55H89O7P2, charge -3, SMILES CC(C)=CCC/C(C)=C/CC/C(C)=C/CC/C(C)=C\CC/C(C)=C\CC/C(C)=C\CC/C(C)=C\CC/C(C)=C\CC/C(C)=C\CC/C(C)=C\CC/C(C)=C\COP(=O)([O-])OP(=O)([O-])[O-]
- H(+) (MNXM1; mnx:PROTON), H, charge 1, SMILES [H+]
- a 3-O-[alpha-D-glucosyl-(1->3)-N,N'-diacetyl-beta-D-bacillosaminyl]-(Ser)-[protein] (MNXM97680; metacycM:Protein-disaccharide-L-ser), C19H31N3O11*2, charge 0, SMILES [*]N[C@@H](CO[C@@H]1O[C@H](C)[C@@H](NC(C)=O)[C@H](O[C@H]2O[C@H](CO)[C@@H](O)[C@H](O)[C@H]2O)[C@H]1NC(C)=O)C([*])=O
- a [protein]-L-serine (MNXM728742; metacycM:Protein-L-serines), C3H5NO2*2, charge 0, SMILES [*]N[C@@H](CO)C([*])=O
- alpha-D-glucosyl-(1->3)-N,N'-diacetyl-alpha-D-bacillosaminyl-diphospho-di-trans,octa-cis-undecaprenol (MNXM97559; metacycM:CPD-14297), C71H116N2O16P2, charge -2, SMILES CC(=O)N[C@H]1[C@@H](OP(=O)([O-])OP(=O)([O-])OC/C=C(/C)CC/C=C(/C)CC/C=C(/C)CC/C=C(/C)CC/C=C(/C)CC/C=C(/C)CC/C=C(/C)CC/C=C(\C)CC/C=C(\C)CC/C=C(\C)CCC=C(C)C)O[C@H](C)[C@@H](NC(C)=O)[C@@H]1O[C@H]1O[C@H](CO)[C@@H](O)[C@H](O)[C@H]1O
EC numbers: 2.4.1

The same reaction in each source database:
- MetaCyc RXN-13318 (oligosaccharide transferase to O-glycosylate proteins): alpha-D-glucosyl-(1->3)-N,N'-diacetyl-alpha-D-bacillosaminyl-diphospho-di-trans,octa-cis-undecaprenol + a [protein]-L-serine => a 3-O-[alpha-D-glucosyl-(1->3)-N,N'-diacetyl-beta-D-bacillosaminyl]-(Ser)-[protein] + di-trans,octa-cis-undecaprenyl diphosphate + H+
